RHEA:13249: 2-(R)-hydroxypropyl-CoM dehydrogenase

Enzyme classification: EC 1.1.1.268, 2-(R)-hydroxypropyl-CoM dehydrogenase
Equation: (R)-2-hydroxypropyl-coenzyme M + NAD(+) = 2-oxopropyl-coenzyme M + NADH + H(+)
Left side:
- (R)-2-hydroxypropyl-coenzyme M [(R)-2-hydroxypropyl-CoM(1−)]: CHEBI:58458; formula C5H11O4S2, charge -1; SMILES C[C@@H](O)CSCCS(=O)(=O)[O-]
- NAD(+) [NAD(1−)]: CHEBI:57540; formula C21H26N7O14P2, charge -1; SMILES NC(=O)c1ccc[n+]([C@@H]2O[C@H](COP(=O)([O-])OP(=O)([O-])OC[C@H]3O[C@@H](n4cnc5c(N)ncnc54)[C@H](O)[C@@H]3O)[C@@H](O)[C@H]2O)c1
Right side:
- 2-oxopropyl-coenzyme M [2-oxopropyl-CoM(1−)]: CHEBI:57552; formula C5H9O4S2, charge -1; SMILES CC(=O)CSCCS(=O)(=O)[O-]
- NADH [NADH(2−)]: CHEBI:57945; formula C21H27N7O14P2, charge -2; SMILES NC(=O)C1=CN([C@@H]2O[C@H](COP(=O)([O-])OP(=O)([O-])OC[C@H]3O[C@@H](n4cnc5c(N)ncnc54)[C@H](O)[C@@H]3O)[C@@H](O)[C@H]2O)C=CC1
- H(+) [hydron]: CHEBI:15378; formula H, charge 1; SMILES [H+]
Reaction SMILES (left to right): C[C@@H](O)CSCCS(=O)(=O)[O-].NC(=O)C1=CC=C[N+]([C@@H]2O[C@H](COP(=O)([O-])OP(=O)([O-])OC[C@H]3O[C@@H](N4C=NC5=C4N=CN=C5N)[C@H](O)[C@@H]3O)[C@@H](O)[C@H]2O)=C1>>CC(=O)CSCCS(=O)(=O)[O-].NC(=O)C1=CN([C@@H]2O[C@H](COP(=O)([O-])OP(=O)([O-])OC[C@H]3O[C@@H](N4C=NC5=C4N=CN=C5N)[C@H](O)[C@@H]3O)[C@@H](O)[C@H]2O)C=CC1.[H+]
Status: approved, chemically balanced.
Gene Ontology function: GO:0050574 2-(R)-hydroxypropyl-CoM dehydrogenase activity
Cross-references: MetaCyc 1.1.1.268-RXN; KEGG R05689

Enzymes curated in Swiss-Prot (1 proteins, 1 organisms):
- Xanthobacter versatilis: xecD1, 2-(R)-hydroxypropyl-CoM dehydrogenase (Q56840; physiological direction left-to-right; experimental; PMID:10411892, PMID:11851420, PMID:15157110, PMID:20302306)

Literature: PMID:12524213, PMID:10411892
